sucrose biosynthesis I (from photosynthesis) (part 1 of 2)

Organisms with evidence: Arabidopsis thaliana, Malus domestica, Oryza sativa, Spinacia oleracea
Source: PlantCyc 17.0

Steps (part 1 of 2):
1. 3-phospho-D-glycerate + ATP <=> 3-phospho-D-glyceroyl phosphate + ADP (EC 2.7.2.3; PHOSGLYPHOS-RXN)
   enzyme: 3-phosphoglycerate kinase [Spinacia oleracea], gene not recorded; inhibited by ATP. Note: A protein with 3-phoshoglycerate kinase activity was purified from a crude extract of spinach (Spinacea oleracea L.). In fact two isoforms of the protein were identified through this procedure: one is chloroplastic (this protein), the other cytosolic (see cytosolic 3-phosphoglycerate kinase). The chloroplastic protein was also purified from isolated chloroplasts, allowing the exact determination of the identity of each crude extract-purified isoform. The chloroplastic protein has a molecular weight of 39 kDa by size exclusion chromatography (41 kDa on SDS-PAGE). The protein is monomeric. Its pH optimum is at 7.5 with a strong drop of activity at higher and lower pH values.
   enzyme: 3-phosphoglycerate kinase [Spinacia oleracea], gene not recorded; inhibited by ATP. Note: A protein with 3-phoshoglycerate kinase activity was purified from a crude extract of spinach (Spinacea oleracea L.). In fact two isoforms of the protein were identified through this procedure: one is cytosolic (this protein), the other chloroplastic (see plastidic 3-phosphoglycerate kinase). The chloroplastic protein was also purified from isolated chloroplasts, allowing the exact determination of the identity of each crude extract-purified isoform. The cytosolic protein has a molecular weight of 39 kDa by size exclusion chromatography (40.7 kDa on SDS-PAGE). The protein is monomeric. Its pH optimum is at 7.5 with a strong drop of activity at higher and lower pH values.
2. H+ + 3-phospho-D-glyceroyl phosphate + NADH <=> D-glyceraldehyde 3-phosphate + phosphate + NAD+ (EC 1.2.1.12; GAPOXNPHOSPHN-RXN)
   enzyme: NAD-dependent glyceraldehyde-3-phosphate dehydrogenase [Glycine max], gene not recorded; inhibited by NADH (competitive), 2,3-diphospho-D-glycerate (competitive); evidence: PMID 8031116. Note: Glyceraldehyde-3-phosphate dehydrogenase (GAPDH), isolated from the cytosolic fraction of Glycine max root nodules catalyzes the conversion of glyceraldehyde-3-phosphate to 1,3-diphosphate-glycerate. Like other cytosolic GAPDH it is NAD-dependent (plastidic GAPDH are NADP-dependent). GAPDH is very labile at 25°C with the half-life of activity of less than 1 min at pH 8.5 and approximately 20 min at pH 7.4. The half-life of the enzyme was substantially increased at both pH in the presence of NAD+ and Pi. The Km at the optimum pH of 8.8 was assessed at 240 μM; at physiological pH of 7.4 the Km was 74 μM.
   enzyme: glyceraldehyde-3-phosphate dehydrogenase [Arabidopsis thaliana], encoded by GapCp-1 (AT1G79530), GapCp-2 (AT1G16300); located in plastid; evidence: PMID 19675149. Note: Glycolytic glyceraldehyde-3-phosphate dehydrogenase (GAPDH) catalyzes the conversion of glyceraldehyde-3-phosphate to 1,3-bisphosphoglycerate with concomitant reduction of NAD+ to NADH. Among the seven GAPDH genes in the Arabidopsis genome, two are plastidic, GAPCp1 (At1g79530) and GAPCp2 (At1g16300). In GAPCp1 and GAPCp2 double mutants, the NAD+-dependent GAPDH activity was reduced for about 25% in plastid-enriched fractions, when compared to controls. The double mutant plants had arrested root development, a phenotype could be reversed by serine supplementation in the growth medium. It suggests that the in vivo function of the plastidic GAPDH genes is to supply the 3-phosphoglycerate substrate to the phosphorylated pathway of serine biosynthesis in the plastid.
   enzyme: NAD-dependent glyceraldehyde-3-phosphate dehydrogenase [Pinus sylvestris], encoded by GapCp1; evidence: PMID 7811973. Note: Recombinant glyceraldehyde-3-phosphate dehydrogenase (GAPDH), encoded by the Pinus sylvestris GapCp gene, catalyzes the conversion of glyceraldehyde-3-phosphate (GA3P) to 1,3-diphosphate-glycerate when expressed in E. coli. Unlike most plastidic GAPDHs it is NAD-dependent (plastidic GAPDH are usually thought to be NADP-dependent). No activity was detected in the presence of either NADP+ or NADPH.
   enzyme: glyceraldehyde-3-phosphate dehydrogenase [Arabidopsis thaliana], encoded by AT3G26650; located in chloroplast; evidence: PMID 16258009. Note: The Arabidopsis thaliana gene GalA-1 encoding a glyceraldehyde 3-phosphate dehydrogenase (GAPDH) GapA was expressed in E. coli, purified as monomers. In vitro reconstitution on the GAPDH complex showed that GalA forms a tetramer of apparent mass of 120 kDa in the presence of NAD or NADP. However, activity is higher in the presence of NADP. The protein is redoc insensitive when treated with thioredoxins but was found to be inactivated by oxidized dithiothreitol and other oxidants, including hydrogen peroxide. This inactivation could not be reverted with reductants and depends on the irreversible oxidation of Cys-149. To date it is not known whether GapA-1 and GapA-2 form homo- or hetero-tetramers in vivo.
   enzyme: glyceraldehyde 3-phosphate dehydrogenase [Solanum tuberosum], encoded by GAPC; evidence: PMID 16798850. Note: Transgenic potato plants (Solanum tuberosum cv. Solara) expressing an antisense of the GAPDH-encoding gene GAPC were shown to have a strong reduction in phosphorylating glyceraldehyde 3-phosphate dehydrogenase activity with little impact on leaf and tuber metabolism with the exception of metabolites intimately associated with the reaction..
3. glycerone phosphate + D-glyceraldehyde 3-phosphate <=> β-D-fructofuranose 1,6-bisphosphate (EC 4.1.2.13; F16ALDOLASE-RXN)
   enzyme: fructose-1,6-bisphosphate aldolase [Zea mays], gene not recorded (protein chloroplastic fructose-bisphosphate aldolase); evidence: PMID 16664617. Note: A chloroplastic enzyme with fructose-1,6-bisphosphate aldolase activity was isolated from the leaves of well developed corn (Zea mays L. Inrafrueh) plants. This enzyme was separated from its cytosolic homolog isolated simultaneously (see cytosolic fructose-bisphosphate aldolase). In addition to fructose-1,6-bisphosphate, the enzyme was shown to catalyze the aldol cleavage of fructose-1-phosphate. The chrloroplastic enzyme represented 95.5% of the total leaf aldolase activity. Additionally, this chloroplast aldolase was shown to have a Km (F1,6P) value 5 times higher than that of the cytosol aldolase. However, the Km (F1P) values for either enzymes are relatively similar.
   enzyme: fructose-1,6-bisphosphate aldolase [Pisum sativum], gene not recorded (protein cytosolic fructose-bisphosphate aldolase); evidence: PMID 16664617. Note: A cytosolic enzyme with fructose-1,6-bisphosphate aldolase activity was isolated from the shoots of well developed pea (Pisum sativum) plants. This enzyme was separated from its plastidic homolog isolated simultaneously (see chloroplastic fructose-bisphosphate aldolase). In addition to β-D-fructofuranose 1,6-bisphosphate, the enzyme was shown to catalyze the aldol cleavage of β-D-fructofuranose 1-phosphate. The cytosolic enzyme represented 9% of the total leaf aldolase activity. Additionally, this cytosol aldolase was shown to have a Km (F1,6P) value 5 times smaller than that of the chloroplast aldolase. However, the Km (F1P) values for either enzymes are relatively similar.
   enzyme: fructose-1,6-biphosphate aldolase [Pisum sativum], gene not recorded. Note: Fructose-1,6-biphosphate aldolase isolated from Pisum sativum is a homotetrameric class I aldolase (activity independent upon divalent cations) which was shown to catalyze the reversible cleavage of fructose-1,6-biphosphate into glyceraldehyde-3-phosphate and dihydroxyacetone. Like many other aldolases this enzyme could convert both fructose-1,6-biphosphate and fructose-1-phosphate.
   enzyme: fructose-1,6-bisphosphate aldolase [Pisum sativum], gene not recorded (protein chloroplastic fructose-bisphosphate aldolase); evidence: PMID 16664617. Note: A chloroplastic enzyme with fructose-1,6-bisphosphate aldolase activity was isolated from the shoots of well developed pea (Pisum sativum) plants. This enzyme was separated from its cytosolic homolog isolated simultaneously (see cytosolic fructose-bisphosphate aldolase). In addition to β-D-fructofuranose 1,6-bisphosphate, the enzyme was shown to catalyze the aldol cleavage of β-D-fructofuranose 1-phosphate. The chrloroplastic enzyme represented 91% of the total leaf aldolase activity. Additionally, this chloroplast aldolase was shown to have a Km (F1,6P) value 5 times higher than that of the cytosol aldolase. However, the Km (F1P) values for either enzymes are relatively similar.
   enzyme: fructose-1,6-bisphosphate aldolase [Vigna radiata], gene not recorded; inhibited by ATP, D-ribose 5-phosphate (competitive), ADP (competitive), AMP (competitive); evidence: PMID 15896364. Note: A cytosolic class I (non-metal requiring) fructose-1,6-bisphosphate aldolase was isolated from 30 h-germinated Mung beans (Vigna radiata). The enzyme was purified 1078-fold to a final specific activity of 15.1 U.mg-1. The native enzyme appears to be a homotetramer of 160 kDa (assessed by gel filtration). In addition to β-D-fructofuranose 1,6-bisphosphate, it was shown that the enzyme could also catalyze the aldol cleavage of D-sedoheptulose 1,7-bisphosphate. The enzyme was, however, unable to catalyze the conversion of β-D-fructofuranose 1-phosphate and β-D-fructofuranose 6-phosphate.
   enzyme: fructose-1,6-bisphosphate aldolase [Spinacia oleracea], gene not recorded (protein cytosolic fructose-bisphosphate aldolase); evidence: PMID 16664617. Note: A cytosolic enzyme with fructose-1,6-bisphosphate aldolase activity was isolated from the leaves of well developed spinach (Spinacia oleracea L. Monopa) plants. This enzyme was separated from its plastidic homolog isolated simultaneously (see chloroplastic fructose-bisphosphate aldolase). In addition to β-D-fructofuranose 1,6-bisphosphate, the enzyme was shown to catalyze the aldol cleavage of β-D-fructofuranose 1-phosphate. The cytosolic enzyme represented 8% of the total leaf aldolase activity. Additionally, this cytosol aldolase was shown to have a Km (F1,6P) value 5 times smaller than that of the chloroplast aldolase. However, the Km (F1P) values for either enzymes are relatively similar.
   enzyme: fructose-1,6-bisphosphate aldolase [Spinacia oleracea], gene not recorded (protein chloroplastic fructose-bisphosphate aldolase); evidence: PMID 16664617. Note: A chloroplastic enzyme with fructose-1,6-bisphosphate aldolase activity was isolated from the leaves of well developed spinach (Spinacia oleracea L. Monopa) plants. This enzyme was separated from its cytosolic homolog isolated simultaneously (see cytosolic fructose-bisphosphate aldolase). In addition to β-D-fructofuranose 1,6-bisphosphate, the enzyme was shown to catalyze the aldol cleavage of β-D-fructofuranose 1-phosphate. The chrloroplastic enzyme represented 92% of the total leaf aldolase activity. Additionally, this chloroplast aldolase was shown to have a Km (F1,6P) value 5 times higher than that of the cytosol aldolase. However, the Km (F1P) values for either enzymes are relatively similar.
   enzyme: fructose-1,6-biphosphate aldolase [Ricinus communis], gene not recorded; activated by D-ribose 5-phosphate; inhibited by D-gluconate 6-phosphate, dehydroascorbate, phosphoenolpyruvate; evidence: PMID 9675026. Note: Fructose-1,6-biphosphate aldolase isolated from the endosperm of Ricinus communis seeds is a homotetrameric class I aldolase (activity independent upon divalent cations) which was shown to catalyze the reversible cleavage of fructose-1,6-biphosphate into glyceraldehyde-3-phosphate and dihydroxyacetone. The purified protein was shown to be relatively heat stable losing 0 and 22% of its original activity when incubated for 5 min at 50 and 60?C, respectively.
   enzyme: fructose-1,6-bisphosphate aldolase [Triticum aestivum], gene not recorded (protein chloroplastic fructose-bisphosphate aldolase); evidence: PMID 16664617. Note: A chloroplastic enzyme with fructose-1,6-bisphosphate aldolase activity was isolated from the leaves of well developed wheat (Triticum aestivum L. Kolibri) plants. This enzyme was separated from its cytosolic homolog isolated simultaneously (see cytosolic fructose-bisphosphate aldolase). In addition to β-D-fructofuranose 1,6-bisphosphate, the enzyme was shown to catalyze the aldol cleavage of β-D-fructofuranose 1-phosphate. The chrloroplastic enzyme represented 86% of the total leaf aldolase activity. Additionally, this chloroplast aldolase was shown to have a Km (F1,6P) value 5 times higher than that of the cytosol aldolase. However, the Km (F1P) values for either enzymes are relatively similar.
   enzyme: fructose-1,6-phosphate aldolase [Zea mays], gene not recorded; evidence: PMID 2751305. Note: Fructose-1,6-biphosphate aldolase isolated from Zea mays subjected to anaerobiosis is a homotetrameric class I aldolase (activity independent upon divalent cations) which was shown to catalyze the reversible cleavage of fructose-1,6-biphosphate into glyceraldehyde-3-phosphate and dihydroxyacetone. Interestingly, this aldolase shows a high activity towards fructose-1,6-biphosphate and fructose-1-phosphate, suggesting that, at least under anaerobic conditions, fructose-1-phosphate may play an important role in glycolysis in C4 plants.
   enzyme: fructose-1,6-bisphosphate aldolase [Zea mays], gene not recorded (protein cytosolic fructose-bisphosphate aldolase); evidence: PMID 16664617. Note: A cytosolic enzyme with fructose-1,6-bisphosphate aldolase activity was isolated from the leaves of well developed corn (Zea mays L. Inrafrueh) plants. This enzyme was separated from its plastidic homolog isolated simultaneously (see chloroplastic fructose-bisphosphate aldolase). In addition to fructose-1,6-bisphosphate, the enzyme was shown to catalyze the aldol cleavage of fructose-1-phosphate. The cytosolic enzyme represented 4.5% of the total leaf aldolase activity. Additionally, this cytosol aldolase was shown to have a Km (F1,6P) value 5 times smaller than that of the chloroplast aldolase. However, the Km (F1P) values for either enzymes are relatively similar.
   enzyme: fructose-1,6-bisphosphate aldolase [Triticum aestivum], gene not recorded (protein cytosolic fructose-bisphosphate aldolase); evidence: PMID 16664617. Note: A cytosolic enzyme with fructose-1,6-bisphosphate aldolase activity was isolated from the leaves of well developed wheat (Triticum aestivum L. Kolibri) plants. This enzyme was separated from its plastidic homolog isolated simultaneously (see chloroplastic fructose-bisphosphate aldolase). In addition to β-D-fructofuranose 1,6-bisphosphate, the enzyme was shown to catalyze the aldol cleavage of β-D-fructofuranose 1-phosphate. The cytosolic enzyme represented 14% of the total leaf aldolase activity. Additionally, this cytosol aldolase was shown to have a Km (F1,6P) value 5 times smaller than that of the chloroplast aldolase. However, the Km (F1P) values for either enzymes are relatively similar.

Identifier: SUCSYN-PWY
Pathway class: Sucrose Biosynthesis
Sub-pathways: UDP-α-D-glucose biosynthesis
Expected taxonomic range: Viridiplantae
References: PMID 16666575, 8031116, 19325167, 21253566, 12472685, 15012202

Summary:
Triose phosphate, the product of photosynthetic carbon fixation, is transported from the chloroplast into the cytoplasm. In the cytoplasm, it is transformed to hexose phosphate by enzymes of the gluconeogenesis pathway. These hexoses are used in sucrose biosynthesis in the cytoplasm. Sucrose is thus the principal product of carbon fixation during photosynthesis. It is the form in which most fixed organic carbon is translocated from photosynthetic tissue to non-photosynthetic organs. Sucrose provides substrates for storage glycosides such as starch and fructans. Storage glycosides including sucrose are mobilized and utilized during seed germination and plant growth. The last step of sucrose biosynthesis involves the enzymatic reaction of either sucrose-6-phosphate phosphorylase, or sucrose synthase. The latter one was speculated not to be the case in vivo. Under most physiological conditions, sucrose synthase is usually assigned a role in sucrose cleavage rather than its synthesis.
